Pathway figure: Anti- and pro-tumoral immunity regulated by tumor-resident bacteria
Paper: Cancer microbiota: a focus on tumor-resident bacteria. Gerlanda Vella, et al. EMBO Rep. 2025 Jun;26(12). PMC12187936, F3
Candidate Homo sapiens genes, from OCR of the figure and alias matching: IFNG, CHI3L1, TAM, ARG1, MPO

Caption: (A) Bacteria residing in tumors can promote anti-tumoral immunity through various mechanisms. (1) CD8+ T-cell activation: Lactobacillus reuteri and Fusobacterium nucleatum enhance CD8+ T-cell activity by releasing the metabolic products (postbiotics) indole-3-aldehyde (I3A) and butyric acid, respectively. I3A activates the aryl hydrocarbon receptor (AhR) in CD8+ T cells, stimulating interferon gamma (IFN-γ) production and improving anti-PD-L1 therapy efficacy. Butyric acid, on the other hand, triggers a signaling pathway involving TBX21 (T-bet) in CD8+ T cells, resulting in PD-1 suppression and increased T-cell effector activity. (2) Modulation of major histocompatibility complex (MHC) class-I expression: a postbiotic derived from Lactobacillus paracasei elevates MHC class-I expression on cancer cells, promoting the recruitment and activation of antigen-specific T cells, ultimately enhancing anti-PD-1 immunotherapy efficacy. (3) Tertiary lymphoid structures (TLS) induction: Helicobacter hepaticus drives the formation and maturation of tumor-associated TLSs enhancing anti-tumoral immunity through CD4+ T follicular helper cells and B cells, leading to tumor growth control. (4) Improvement of antigen-presenting capacities: Bifidobacterium boosts antigen-presenting capabilities of dendritic cells (DC) through STING signaling, promoting a favorable response to anti-CD47 immunotherapy. (B) Tumor-resident bacteria can favor pro-tumoral immunity in several ways. (1) iNKT conversion to a pro-tumoral phenotype: Porphyromonas gingivalis and F. nucleatum modulate iNKT cell activity. P gingivalis hampers iNKT cytotoxicity by upregulating the chitinase 3-like-1 protein (CHI3L1), leading to reduced expression of cytotoxic cytokines. (2) Macrophages recruitment: F. nucleatum favors infiltration of macrophages via CCL20 and their polarization to the pro-tumoral M2 phenotype. (3) Recruitment of tumor-associated neutrophils (TAN): P. gingivalis and F.nucleatum drive the accumulation of TANs within the TME. P. gingivalis induces the upregulation of neutrophil-attracting chemokines and the release of neutrophil elastase (NE) by TANs, promoting cancer development
